A lipid-related gene of Mus musculus (LIPID MAPS Proteome Database).

GO function: metal ion binding (IEA)
Domains: DDHD

Together, these records describe Ddhd1, DDHD domain containing 1 (Mus musculus).